Candidate Homo sapiens genes, from OCR of the figure and alias matching: DIABLO, BCL2, TP53, BAX

Caption: Schematic diagram of the effect of glycyrrhizic acid on the interruption of p53 signaling in carbon tetrachloride-induced hepatocyte apoptosis (blue arrows). Glycyrrhizic acid (GA) suppressed the activation of p53, decreased the expression level of Bax and increased the expression level of Bcl-2, which resulted in reduced cytochrome C release from the mitochondria into the cytoplasm, and inactivated caspase-9 and -3; GA also significantly inhibited Smac release from mitochondria into the cytoplasm and elevated the expression level of c-IAP1, resulting in inhibition of caspase-3 activity. Ultimately, GA suppressed the apoptosis of hepatocytes.
Paper: Glycyrrhizic acid attenuates CCl4-induced hepatocyte apoptosis in rats via a p53-mediated pathway. Xiao-Ling Guo, et al. World J Gastroenterol. 2013 Jun 28;19(24):3781-3791. PMC3699029, F5
Pathway figure: Schematic diagram of the effect of glycyrrhizic acid on the interruption of p53 signaling in carbon tetrachloride-induced hepatocyte apoptosis (blue arrows)
